Sterols biosynthesis
Prenols and prenoic acids in metabolism, disease, and aging. Ignasi Bofill Verdaguer, et al. J Lipid Res. 2026 Mar;67(3). PMC13022625, F2

Sterols biosynthesis. The figure illustrates the biosynthetic pathway of presqualene monophosphate and cholesterol, including both the Kandutsch–Russell arm (predominant in tissues such as the brain and skin; green) and the Bloch arm (mainly in the liver; pink). The figure also depicts the biosynthesis of vitamin D3 and steroid hormones. Enzymes and enzymatic processes are represented in boxes, whereas metabolites are shown in regular font. Dashed arrows indicate multiple enzymatic steps, whereas solid arrows represent single enzymatic reactions. Red arrows denote enzyme inhibition by drugs. The figure also includes images representing the locations of specific enzymatic steps (liver, brain, and immune cells). It is important to note that the cholesterol biosynthetic pathway begins with the activity of squalene synthase (SS), which catalyzes two sequential chemical reactions, both of which are represented in the figure. DHCR24, 24-dehydrocholesterol reductase; DHCR7, 7-dehydrocholesterol reductase; FPP, farnesyl diphosphate; LSS, lanosterol synthase; PPAPDC2, pyrophosphatase/phosphatase domain-containing protein 2; SQLE, squalene epoxidase; SQS, squalene synthase

Possible Homo sapiens genes, matched automatically to the figure's text: SQLE, DHCR7, LSS, DHCR24
